MCK1 (SGD:S000005251)
Organism: Saccharomyces cerevisiae S288C
Type: Gene Ontology causal activity model

Annotated activities:
- MCK1 has cyclin binding; input CLB2 [physical interaction: PMID 22918234]
- MCK1 has enzyme inhibitor activity [mutant phenotype: PMID 22918234]
- MCK1 acts in double-strand break repair via nonhomologous end joining [mutant phenotype: PMID 12399380]
- MCK1 acts occurs in actin cytoskeleton [mutant phenotype: PMID 40332024]
- MCK1 acts in mitotic sister chromatid segregation [mutant phenotype: PMID 2010084]
- MCK1 acts in meiotic cell cycle [mutant phenotype: PMID 2010083]
- MCK1 acts in protein catabolic process [mutant phenotype: PMID 23236290]
- MCK1 acts in ascospore formation [mutant phenotype: PMID 2010083]
- MCK1 has protein kinase activity [high throughput direct assay: PMID 16319894]
- MCK1 has protein serine/threonine kinase activity; input ECO1 [direct assay: PMID 23314252]
- MCK1 has protein serine/threonine/tyrosine kinase activity [direct assay: PMID 8407952]